Ortholog: manganese transport system substrate-binding protein
KEGG ortholog K11601
Symbol: mntC

[Pathways]
  ABC transporters (map02010)
  Two-component system (map02020)

[Genes in model organisms]
  Synechocystis sp. PCC 6803: mntC
